Tumor-associated macrophage derived IL-6 enriches cancer stem cell population and promotes breast tumor progression via Stat-3 pathway
Tumor-associated macrophage derived IL-6 enriches cancer stem cell population and promotes breast tumor progression via Stat-3 pathway. N. N. V. Radharani, et al. Cancer Cell Int. 2022;22:122. PMC8932105, F7

TAM derived IL-6 induces CSC enrichment and breast tumor growth in breast cancer. Proposed working model showing the breast cancer mediated activation of macrophages leads to enhanced IL-6 production. Further, activated macrophages derived IL-6 regulates breast cancer stem cell enrichment and subsequent tumor progression through STAT-3 pathway

Automatic matches of the figure's words to Homo sapiens gene names (unchecked): STAT3, SOX2, NANOG
